Reaction: acetyl-CoA + CO2 + 2 a reduced ferredoxin [iron-sulfur] cluster + H(+) = 2 an oxidized ferredoxin [iron-sulfur] cluster + pyruvate + CoA
Mass and charge balanced.

The same reaction in each source database:
- BiGG: Acetyl-CoA + CO2 CO2 + H+ + 2 Reduced ferredoxin = Coenzyme A + Pyruvate + 2 Oxidized ferredoxin
- BiGG: Acetyl-CoA + CO2 CO2 + 2 Reduced ferredoxin = Coenzyme A + 2 Oxidized ferredoxin + 3 H+ + Pyruvate
- KEGG: 2 Reduced ferredoxin + Acetyl-CoA + CO2 + 2 H+ <=> 2 Oxidized ferredoxin + Pyruvate + CoA
- MetaCyc: pyruvate + coenzyme A + 2 an oxidized ferredoxin [iron-sulfur] cluster <=> acetyl-CoA + CO2 + 2 a reduced ferredoxin [iron-sulfur] cluster + H+
- ModelSEED: CO2 + Acetyl-CoA + H+ + 2 Reducedferredoxin = CoA + Pyruvate + 2 Oxidizedferredoxin
- ModelSEED: CoA + Pyruvate + 2 Oxidizedferredoxin = CO2 + Acetyl-CoA + H+ + 2 Reducedferredoxin

Names: Pyruvate-ferredoxin oxidoreductase; Pyruvate synthase; pyruvate:ferredoxin 2-oxidoreductase (CoA-acetylating); R01196; pyruvate synthase; R_PYRShi; 2-oxoacid oxidoreductase (ferredoxin)
EC numbers: 1.2.7.-; 1.2.7.1 (pyruvate synthase); 1.2.7.11 (2-oxoacid oxidoreductase (ferredoxin))
Source identifiers: BiGG POR_syn, BiGG PYRShi, KEGG R01196, MetaCyc PYRUFLAVREDUCT-RXN, ModelSEED rxn13974, ModelSEED rxn35453
MetaNetX MNXR188684
